c-di-GMP phosphodiesterase
KEGG ortholog K20962
Symbol: cdgC
EC: 3.1.4.52

Pathways:
- Biofilm formation - Vibrio cholerae (map05111)

Functional classification:
- Enzymes > 3. Hydrolases > 3.1  Acting on ester bonds > 3.1.4  Phosphoric-diester hydrolases > 3.1.4.52  cyclic-guanylate-specific phosphodiesterase

Cross-references:
- COG: COG2199 COG2200 COG2203
- GO: 0071111

References:
- Lim B et al. Cyclic-diGMP signal transduction systems in Vibrio cholerae: modulation of rugosity and biofilm formation. Mol Microbiol 60:331-48 (2006) doi:10.1111/j.1365-2958.2006.05106.x
